Complex: LIN-10-LIN-2-LIN-7 complex
Organism: Caenorhabditis elegans
Complex Portal accession: CPX-2604

Scaffolding complex which appears to act as a major organization hub for modulating cellular functions with PDZ domains, an SH3-GK tandem, and a PTB domain not involved in complex formation and thus available for binding to various target proteins. Regulates polarized protein sorting in epithelial cells and mediates basolateral membrane localization of the EGF receptor Let-23 (P24348) in vulval epithelial cells, which is required for vulval development,

Gene Ontology: membrane (GO:0016020); protein transport (GO:0015031)

Components:
lin-10 (Protein lin-10, UniProt O17583)
lin-2 (Protein lin-2, UniProt P54936)
lin-7 (UniProt Q9U245)

Evidence: biological system reconstruction evidence based on inference from background scientific knowledge used in manual assertion (ECO:0005547)
References: PMID 9753323, PMID 33566630